Ortholog: dTDP-3,4-didehydro-2,6-dideoxy-alpha-D-glucose 3-reductase
KEGG ortholog K13327
Symbol: spnN, oleW
EC: 1.1.1.384

## Reactions catalysed
dTDP-3,4-dioxo-2,6-dideoxy-D-glucose + NADPH + H+ <=> dTDP-4-oxo-2,6-dideoxy-D-glucose + NADP+ (R05526)

## Pathways
Polyketide sugar unit biosynthesis (map00523)
Metabolic pathways (map01100)
Biosynthesis of secondary metabolites (map01110)
Biosynthesis of nucleotide sugars (map01250)

## Modules
dTDP-L-olivose biosynthesis (M00801)
dTDP-D-forosamine biosynthesis (M00802)

## Functional classification
Enzymes > 1. Oxidoreductases > 1.1  Acting on the CH-OH group of donors > 1.1.1  With NAD+ or NADP+ as acceptor > 1.1.1.384  dTDP-3,4-didehydro-2,6-dideoxy-alpha-D-glucose 3-reductase

## Cross-references
COG: COG0673

## References
Hong L et al. In vitro characterization of the enzymes involved in TDP-D-forosamine biosynthesis in the spinosyn pathway of Saccharopolyspora spinosa. J Am Chem Soc 130:4954-67 (2008) doi:10.1021/ja0771383
Waldron C et al. Cloning and analysis of the spinosad biosynthetic gene cluster of Saccharopolyspora spinosa. Chem Biol 8:487-99 (2001) doi:10.1016/S1074-5521(01)00029-1
Aguirrezabalaga I et al. Identification and expression of genes involved in biosynthesis of L-oleandrose and its intermediate L-olivose in the oleandomycin producer Streptomyces antibioticus. Antimicrob Agents Chemother 44:1266-75 (2000) doi:10.1128/AAC.44.5.1266-1275.2000
